Caption: Physiological overview of the secretory pathway. (A) Synthesis, anchoring, and translocation of protein to the ER (ribosome binding to the ER membrane is promoted by the SRP complex, which recognizes the SR; once in the ER lumen, the ribosome–nascent protein complex, coupled to the translocon, translates the polypeptide into the lumen of the ER), (B) Protein folding and quality control (the newly synthesized proteins with correct folding and assembly continue their forward movement in COPII-coated vesicles that fuse with the GA for cargo delivery; however, the secretory pathway is bidirectional, and the circulatory pathway may stretch from the GA to ER, moving retrogradely through COPI-coated vesicles). (C) Protein sorting (when proteins arrive at the TGN, they are classified and packaged in transport vesicles to be sent to their final destination, i.e., the extracellular space). ER, endoplasmic reticulum; GA, Golgi apparatus; SR, signal recognition; SRP, signal recognition particle; TGN, trans-Golgi network. The figure was created with BioRender.com (agreement no. AM24BH3QGW).
Paper: Autoantibodies in the pathogenesis of idiopathic inflammatory myopathies: Does the endoplasmic reticulum stress response have a role?. Esther Guadalupe Corona-Sanchez, et al. Front Immunol. 2022;13:940122. PMC9520918, F2
Pathway figure: Autoantibodies in the pathogenesis of idiopathic inflammatory myopathies: Does the endoplasmic reticulum stress response have a role?
